ALA oxylipin metabolism
Organism: Homo sapiens. WikiPathways WP5136.
Classified as: classic metabolic pathway; lipid metabolic pathway

Alpha-linolenic acid (ALA) oxylipin metabolism by ALOX5, ALOX15, and cytochrome P450

Steps of the pathway (the order is not curated; it follows the arrows of the diagram):
1. α-Linolenic acid => 9(10)-EpODE (catalysed by cytochrome P450)
2. α-Linolenic acid => 12(13)-EpODE (catalysed by cytochrome P450)
3. α-Linolenic acid => 15(16)-EpODE (catalysed by cytochrome P450)
4. α-Linolenic acid => 9(S)-HpOTrE (catalysed by ALOX5)
5. α-Linolenic acid => 13-HpOTrE (catalysed by ALOX15)
6. 9(10)-EpODE => 9,10-DiHODE (catalysed by sEH (EPHX2))
7. 12(13)-EpODE => 12,13-DiHODE (catalysed by sEH (EPHX2))
8. 15(16)-EpODE => 15,16-DiHODE (catalysed by sEH (EPHX2))
9. 9(S)-HpOTrE => 9-HOTrE
10. 9-HOTrE => 9-OxoOTrE
11. 9-HOTrE => 9,16-DiHOTrE
12. 13-HpOTrE => 13-HOTrE
13. 13-HOTrE => 13-OxoOTrE

Gene products (3): EPHX2, ALOX15, ALOX5

Small molecules: 9(10)-EpODE, α-Linolenic acid, 13-OxoOTrE, 15(16)-EpODE, 13-HOTrE, 9-OxoOTrE, 13-HpOTrE, 9,10-DiHODE, 9-HOTrE, 12,13-DiHODE, 9,16-DiHOTrE, 9(S)-HpOTrE, cytochrome P450, 15,16-DiHODE, 12(13)-EpODE

Literature for components:
- ALOX5: PMID 5003472
References:
- Galliard T et al. (1971) Lipoxygenase from potato tubers. Partial purification and properties of an enzyme that specifically oxygenates the 9-position of linoleic acid. Biochem J. PMID 5003472
- Gabbs M et al. (2015) Advances in Our Understanding of Oxylipins Derived from Dietary PUFAs. Adv Nutr. PMID 26374175